Caption: Proposed pathway for acridine formation. Catalytic cycles abbreviated for clarity.
Paper: Synthesis of Acridines through Alkyne Addition to Diarylamines. Kristen E. Berger, et al. Molecules. 2018 Nov;23(11):2867. PMC6278640, SF1
Pathway figure: Proposed pathway for acridine formation
